Psicoselysine
KEGG compound C21616
Also called: N6-(D-Psicosyl)-L-lysine

[Properties]
* Formula: C12H24N2O7
* Exact mass: 308.1584
* Mol weight: 308.33

[Reactions]
* Fructoselysine <=> Psicoselysine (R11720, EC 5.1.3.41)

[Cross-references]
* PubChem: 340650280
